# TamRLX
Type: peptide

Targets:
1. RXFP1 [RXFP1] (agonist; pEC50 9.1; human; PMID 30594862)
2. RXFP2 [RXFP2] (agonist; human; PMID 30594862)